YNCM0007C (SGD:S000006585)
Organism: Saccharomyces cerevisiae S288C
Type: Gene Ontology causal activity model

Annotated activities:
- YNCM0007C acts in regulation of translation in response to stress [direct assay: PMID 27609601]
- YNCM0007C acts in translational elongation [curator inference: PMID 9023104]
- YNCM0007C has ribosome binding [direct assay: PMID 27609601]
- YNCM0007C has translation repressor activity [direct assay: PMID 27609601]
- YNCM0007C has triplet codon-amino acid adaptor activity [match to sequence model: PMID 9023104]
Other statements:
- YNCM0007C (located in cytosol) [curator inference: PMID 9023104]